Activated, LXR
Key event 1421, AOP-Wiki

Level of organisation: Molecular
Upstream events: Hepatic SHP, decreased
Downstream events: Reduced, PPARalpha

Part of:
- NFE2/Nrf2 repression to steatosis (AOP 232, as key event)